MNXR104632: Succinate dehydrogenase (periplasm)

Reaction: Plastoquinol (MNXM145595) [side 1] + fumarate (MNXM737340) [side 2] = Plastoquinone (MNXM145596) [side 1] + succinate (MNXM25) [side 2]
Not balanced or not checked. Transport between compartments.
Compounds:
- Plastoquinol (MNXM145595; biggM:pqh2)
- fumarate (MNXM737340; chebi:29806), C4H2O4, charge -2, SMILES O=C([O-])/C=C/C(=O)[O-]
- Plastoquinone (MNXM145596; biggM:pq)
- succinate (MNXM25; chebi:30031), C4H4O4, charge -2, SMILES O=C([O-])CCC(=O)[O-]

The same reaction in each source database:
- BiGG SUCDpp_syn (Succinate dehydrogenase (periplasm)): Fumarate [cytosol] + Plastoquinol [periplasm] = Succinate [cytosol] + Plastoquinone [periplasm]
- BiGG SUCDu_syn (Succinate dehydrogenase (tilacoild)): Fumarate [cytosol] + Plastoquinol [u] = Succinate [cytosol] + Plastoquinone [u]
- BiGG SUCDum (Succinate dehydrogenase (plastoquinone utilizing, thylakoid membrane localized)): Fumarate [cytosol] + Plastoquinol [um] = Succinate [cytosol] + Plastoquinone [um]
- BiGG SUCDyy_syn (Succinate dehydrogenase (periplasm)): Fumarate [cytosol] + Plastoquinol [y] = Succinate [cytosol] + Plastoquinone [y]
